Possible Homo sapiens genes, matched automatically to the figure's text: C4B, C3, STAT1
Possible Mus musculus genes, matched automatically to the figure's text: C4b, ci, C3, fc, Stat1

Caption: Mechanism of ADE and antibody mediated immunopathology. Left panel: For ADE, immune complex internalization is mediated by the engagement of activating Fc receptors on the cell surface. Co-ligation of inhibitory receptors then results in the inhibition of antiviral responses which leads to increased viral replication. Right panel: Antibodies can cause immunopathology by activating the complement pathway or antibody-dependent cellular cytotoxicity (ADCC). For both pathways, excessive immune activation results in the release of cytokines and chemokines, leading to enhanced disease pathology.
Paper: Impact of immune enhancement on Covid-19 polyclonal hyperimmune globulin therapy and vaccine development. Ruklanthi de Alwis, et al. EBioMedicine. 2020 May;55:102768. PMC7161485, F1
Pathway figure: ADE and antibody mediated immunopathology. Left panel: For ADE, immune complex internalization is mediated by the engagement of activating Fc receptors on the cell surface
